Ortholog: glutamate receptor, anionic
KEGG ortholog K05273
Symbol: GRGLCN

Functional classification
  KEGG Orthology (KO) > Brite Hierarchies > Protein families: signaling and cellular processes > Ion channels
  Ion channels > Ligand-gated channels > Anionic glutamate

Genes in model organisms
  Drosophila melanogaster (fruit fly): GluClalpha
  Caenorhabditis elegans (nematode): avr-14, lgc-57, glc-4, lgc-41, lgc-58, lgc-39, glc-1, glc-2, lgc-44, avr-15, lgc-40, lgc-42, glc-3

Cross-references
  GO: 0008068
  TC: 1.A.9.4

References
  Cully DF et al. Identification of a Drosophila melanogaster glutamate-gated chloride channel sensitive to the antiparasitic agent avermectin. J Biol Chem 271:20187-91 (1996) PMID:8702744
